Glyoxylate Metabolism in Escherichia coli str. K-12 substr. DH10B
Subsystem of iECDH10B_1368, a genome-scale metabolic model of Escherichia coli str. K-12 substr. DH10B. It holds 4 reactions and 4 genes.

1. Glycerate kinase (GLYCK), EC 2.7.1.31
   ATP + (R)-Glycerate -> 3-Phospho-D-glycerate + ADP + H+  (cytosol)
   Genes: glxK [ECDH10B_0470]

2. Glycolate dehydrogenase (NAD) (GLYCLTDx), EC 1.1.1.79, 1.1.1.26, 1.1.1.29
   Glyoxylate + H+ + Nicotinamide adenine dinucleotide - reduced -> Glycolate + Nicotinamide adenine dinucleotide  (cytosol)
   Genes: tiaE [ECDH10B_3732] or ycdW [ECDH10B_1105]

3. Glycolate dehydrogenase (NADP) (GLYCLTDy), EC 1.1.1.79
   Glyoxylate + H+ + Nicotinamide adenine dinucleotide phosphate - reduced -> Glycolate + Nicotinamide adenine dinucleotide phosphate  (cytosol)
   Genes: ycdW [ECDH10B_1105] or tiaE [ECDH10B_3732]

4. Glyoxalate carboligase (GLXCL), EC 4.1.1.47
   2 Glyoxylate + H+ -> 2-Hydroxy-3-oxopropanoate + CO2  (cytosol)
   Genes: gcl [ECDH10B_0463]

Genes: glxK, tiaE, ycdW, gcl